Organism: Mus musculus
Source: CORUM 5.0

Subunits:
Lmx1b
Pspc1
Sfpq

Complex: Lmx1b-Pspc1-Sfpq complex